A mathematical model

Component wal_environment
  values: C_m = 1 microF per cm2, gam = 4.8, R_a = 150 ohm cm2, tsi = 1e-06 centi metre, tsi2 = 0.0025 centi metre, tsi3 = 0.0005 centi metre, FF = 96485 C per mol, tau_K = 350 millisecond, tau_Na = 350 millisecond, f_T = 0.0032, tau_K2 = 21875 millisecond, tau_K3 = 200000 millisecond, tau_Na2 = 21875 millisecond, I_K_rest = 1.02 microA per cm2, I_Na_rest = -1.29 microA per cm2, alpha_h_bar = 0.0081 per millisecond, alpha_m_bar = 0.288 per millisecond per millivolt, alpha_n_bar = 0.0131 per millisecond per millivolt, beta_h_bar = 4.38 per millisecond, beta_m_bar = 1.38 per millisecond, beta_n_bar = 0.067 per millisecond, V_m = -46 millivolt, V_n = -40 millivolt, V_h = -45 millivolt, V_a = 70 millivolt, V_S_inf = -78 millivolt, V_h_K_inf = -40 millivolt, A_a = 150 millivolt, A_S_inf = 5.8 millivolt, A_h_K_inf = 7.5 millivolt, K_alpha_h = 14.7 millivolt, K_beta_h = 9 millivolt, K_alpha_m = 10 millivolt, K_alpha_n = 7 millivolt, K_beta_m = 18 millivolt, K_beta_n = 40 millivolt, RR = 8314.41 milliJ per degreeK per mol, TT = 293 degreeK, g_Cl_bar = 19.65 milliS per cm2, g_K_bar = 64.8 milliS per cm2, g_Na_bar = 804 milliS per cm2, G_K = 11.1 milliS per cm2, del = 0.4, K_K = 950 milliM2, K_S = 1 milliM2, K_m_K = 1 milliM, K_m_Na = 13 milliM, S_i = 10 milliM, J_NaK_bar = 0.00175 micro mol per cm2 per second, V_tau = 90 millivolt, vS = -79.0013 millivolt, vT = -79.0015 millivolt, K_t = 10.5738 milliM, K_i = 150.638 milliM, K_e = 6.87358 milliM, K_b = 6.87573 milliM, Na_i = 9.75419 milliM, Na_t = 142.891 milliM, Na_e = 147.571 milliM, eta_Cl = 0.1, eta_IR = 1, eta_DR = 0.45, eta_Na = 0.1, eta_NaK = 0.1, stim_start = 0 millisecond, stim_end = 30000 millisecond, stim_period = 10 millisecond, stim_duration = 0.5 millisecond, stim_amplitude = 1000 microA per cm2
  I_T = 1000 / 1 * (vS - vT) / R_a
  d(vS)/dtime = (-(I_ionic_s + I_T)) / C_m
  d(vT)/dtime = (-(I_ionic_t - I_T / gam)) / C_m
  I_ionic_s = I_Cl + I_IR + I_DR + I_Na + I_NaK + I_Ca + I_bCa + I_NaCa + I_pCa + -I_HH
  I_ionic_t = I_Cl_t + I_IR_t + I_DR_t + I_Na_t + I_NaK_t + I_Ca_t + I_bCa_t + I_NaCa_t + I_pCa_t
  d(K_i)/dtime = 1 * ((-f_T) * (I_IR_t + I_DR_t + I_K_rest + (-2) * I_NaK_t) / (1000 / 1 * FF * tsi) - (I_IR + I_DR + I_K_rest + (-2) * I_NaK) / (1000 / 1 * FF * tsi2))
  d(K_t)/dtime = 1 * ((I_IR_t + I_DR_t + I_K_rest + (-2) * I_NaK_t) / (1000 / 1 * FF * tsi) - (K_t - K_e) / tau_K)
  d(K_e)/dtime = 1 * ((I_IR + I_DR + I_K_rest + (-2) * I_NaK) / (1000 / 1 * FF * tsi3) + (K_t - K_e) / tau_K2 + (K_b - K_e) / tau_K3)
  d(Na_i)/dtime = (-f_T) * (I_Na_t + I_Na_rest + 3 * I_NaK_t) / (1000 / 1 * FF * tsi) - (I_Na + I_Na_rest + 3 * I_NaK) / (1000 / 1 * FF * tsi2)
  d(Na_t)/dtime = (I_Na_t + I_Na_rest + 3 * I_NaK_t) / (1000 / 1 * FF * tsi) - (Na_t - Na_e) / tau_Na
  d(Na_e)/dtime = (I_Na + I_Na_rest + 3 * I_NaK) / (1000 / 1 * FF * tsi3) + (Na_t - Na_e) / tau_Na2
  E_K = RR * TT / FF * ln(K_e / K_i)
  E_K_t = RR * TT / FF * ln(K_t / K_i)
  Cl_i = 156.5 / (5 + exp((-FF) * E_K / (RR * TT)))
  Cl_o = 156.5 - 5 * Cl_i
  Cl_i_t = 156.5 / (5 + exp((-FF) * E_K_t / (RR * TT)))
  Cl_o_t = 156.5 - 5 * Cl_i_t
  J_K = vS * (K_i - K_e * exp((-1) * FF * vS / (RR * TT))) / (1 - exp((-1) * FF * vS / (RR * TT)))
  J_K_t = vT * (K_i - K_t * exp((-1) * FF * vT / (RR * TT))) / (1 - exp((-1) * FF * vT / (RR * TT)))
  I_HH = {stim_amplitude if time >= stim_start and time <= stim_end and time - stim_start - floor((time - stim_start) / stim_period) * stim_period <= stim_duration; otherwise 0}
Component sarco_Cl_channel
  a = 1 / (1 + exp((vS - V_a) / A_a))
  J_Cl = vS * (Cl_i - Cl_o * exp(FF * vS / (RR * TT))) / (1 - exp(FF * vS / (RR * TT)))
  g_Cl = g_Cl_bar * a^4
  I_Cl = g_Cl * J_Cl / 45
Component sarco_IR_channel
  K_R = K_e * exp((-del) * E_K * FF / (RR * TT))
  g_IR_bar = G_K * K_R^2 / (K_K + K_R^2)
  y = 1 - (1 + K_S * (1 + K_R^2 / K_K) / (S_i^2 * exp(2 * (1 - del) * vS * FF / (RR * TT))))^(-1)
  g_IR = g_IR_bar * y
  Piecewise_Val = {1 if J_K > 0; otherwise 0}
  I_IR = g_IR * Piecewise_Val * J_K / 50
Component sarco_DR_channel
  values: n = 0.0108643, h_K = 0.993342
  alpha_n = alpha_n_bar * (vS - V_n) / (1 - exp((-(vS - V_n)) / K_alpha_n))
  beta_n = beta_n_bar * exp((-(vS - V_n)) / K_beta_n)
  h_K_inf = 1 / (1 + exp((vS - V_h_K_inf) / A_h_K_inf))
  tau_h_K = 1000 * exp((-(vS + 40)) / 25.75)
  d(n)/dtime = alpha_n * (1 - n) - beta_n * n
  d(h_K)/dtime = (h_K_inf - h_K) / tau_h_K
  g_DR = g_K_bar * n^4 * h_K
  I_DR = g_DR * J_K / 50
Component sarco_Na_channel
  values: m = 0.0404532, h = 0.45528, S = 0.540832
  alpha_h = alpha_h_bar * exp((-(vS - V_h)) / K_alpha_h)
  beta_h = beta_h_bar / (1 + exp((-(vS - V_h)) / K_beta_h))
  alpha_m = alpha_m_bar * (vS - V_m) / (1 - exp((-(vS - V_m)) / K_alpha_m))
  beta_m = beta_m_bar * exp((-(vS - V_m)) / K_beta_m)
  S_inf = 1 / (1 + exp((vS - V_S_inf) / A_S_inf))
  tau_S = 8571 / (0.2 + 5.65 * ((vS + V_tau) / 100)^2)
  J_Na = vS * (Na_i - Na_e * exp((-1) * FF * vS / (RR * TT))) / (1 - exp((-1) * FF * vS / (RR * TT)))
  d(m)/dtime = alpha_m * (1 - m) - beta_m * m
  d(h)/dtime = alpha_h * (1 - h) - beta_h * h
  d(S)/dtime = (S_inf - S) / tau_S
  g_Na = g_Na_bar * m^3 * h * S
  I_Na = g_Na * J_Na / 75
Component sarco_NaK_channel
  sig = 1 / 7 * (exp(Na_e / 67.3) - 1)
  f1 = (1 + 0.12 * exp((-0.1) * vS * FF / (RR * TT)) + 0.04 * sig * exp((-vS) * FF / (RR * TT)))^(-1)
  I_NaK_bar = FF * J_NaK_bar / ((1 + K_m_K / K_e)^2 * (1 + K_m_Na / Na_i)^3)
  I_NaK = I_NaK_bar * f1
Component sarco_Ca_channel
  values: g_Ca0 = 0.05 milliS per cm2, E_Ca = 50 millivolt, d = 0.00804772, S = 70 millivolt
  d_infinity = 1 / (1 + exp((-24.6 - vS) / 11.3))
  tau_d = 80 * 1 / cosh((-0.031) * (vS + 37.1))
  alpha_d = d_infinity / tau_d
  beta_d = (1 - d_infinity) / tau_d
  d(d)/dtime = alpha_d * (1 - d) - beta_d * d
  f_inf = 1 / (1 + exp((vS + S) / 7))
  g_Ca = 1.25 * g_Ca0 * vS * 1 / (exp(0.117 * vS) - 1)
  I_Ca = g_Ca * d^2 * f_inf * (vS - E_Ca)
Component sarco_Ca_background
  values: g_bca = 0 milliS per cm2
  I_bCa = g_bca * (vS - E_Ca)
Component sarco_Na_Ca_exchanger
  values: k_NaCa = 1e-05 microA per cm2, n_NaCa = 3, d_NaCa = 0, gamma = 0.2, Ca_o = 2 milliM
  I_NaCa = k_NaCa * (exp(gamma * (n_NaCa - 2) * vS * FF / (RR * TT)) * Na_i^n_NaCa * Ca_o - exp((gamma - 1) * (n_NaCa - 2) * vS * FF / (RR * TT)) * Na_e^n_NaCa * Ca_2 / 1000) / ((1 + d_NaCa * (Ca_2 / 1000 * Na_e^n_NaCa + Ca_o * Na_i^n_NaCa)) * (1 + Ca_2 / (1000 * 0.0069)))
Component sarco_Ca_pump
  values: i_CaP_max = 0.009509 microA per cm2, k_CaP = 0.0002 milliM
  I_pCa = i_CaP_max * Ca_2 / 1000 / (Ca_2 / 1000 + k_CaP)
Component t_Cl_channel
  a_t = 1 / (1 + exp((vT - V_a) / A_a))
  J_Cl_t = vT * (Cl_i_t - Cl_o_t * exp(FF * vT / (RR * TT))) / (1 - exp(FF * vT / (RR * TT)))
  g_Cl_t = g_Cl_bar * a_t^4
  I_Cl_t = 0 * eta_Cl * g_Cl_t * J_Cl_t / 45
Component t_IR_channel
  K_R_t = K_t * exp((-del) * E_K_t * FF / (RR * TT))
  g_IR_bar_t = G_K * K_R_t^2 / (K_K + K_R_t^2)
  y_t = 1 - (1 + K_S * (1 + K_R_t^2 / K_K) / (S_i^2 * exp(2 * (1 - del) * vT * FF / (RR * TT))))^(-1)
  g_IR_t = g_IR_bar_t * y_t
  I_IR_t = 0 * eta_IR * g_IR_t * J_K_t / 50
Component t_DR_channel
  values: n_t = 0.0108643, h_K_t = 0.994515
  alpha_n_t = alpha_n_bar * (vT - V_n) / (1 - exp((-(vT - V_n)) / K_alpha_n))
  beta_n_t = beta_n_bar * exp((-(vT - V_n)) / K_beta_n)
  h_K_inf_t = 1 / (1 + exp((vT - V_h_K_inf) / A_h_K_inf))
  tau_h_K_t = 1 * exp((-(vT + 40)) / 25.75)
  d(n_t)/dtime = alpha_n_t * (1 - n_t) - beta_n_t * n_t
  d(h_K_t)/dtime = (h_K_inf_t - h_K_t) / tau_h_K_t
  g_DR_t = g_K_bar * n_t^4 * h_K_t
  I_DR_t = 0 * eta_DR * g_DR_t * J_K_t / 50
Component t_Na_channel
  values: m_t = 0.0404532, h_t = 0.45528, S_t = 0.541109
  alpha_h_t = alpha_h_bar * exp((-(vT - V_h)) / K_alpha_h)
  beta_h_t = beta_h_bar / (1 + exp((-(vT - V_h)) / K_beta_h))
  alpha_m_t = alpha_m_bar * (vT - V_m) / (1 - exp((-(vT - V_m)) / K_alpha_m))
  beta_m_t = beta_m_bar * exp((-(vT - V_m)) / K_beta_m)
  S_inf_t = 1 / (1 + exp((vT - V_S_inf) / A_S_inf))
  tau_S_t = 8571 / (0.2 + 5.65 * ((vT + V_tau) / 100)^2)
  J_Na_t = vT * (Na_i - Na_t * exp((-1) * FF * vT / (RR * TT))) / (1 - exp((-1) * FF * vT / (RR * TT)))
  d(m_t)/dtime = alpha_m_t * (1 - m_t) - beta_m_t * m_t
  d(h_t)/dtime = alpha_h_t * (1 - h_t) - beta_h_t * h_t
  d(S_t)/dtime = (S_inf_t - S_t) / tau_S_t
  g_Na_t = g_Na_bar * m_t^3 * h_t * S_t
  I_Na_t = 0 * eta_Na * g_Na_t * J_Na_t / 75
Component t_NaK_channel
  sig_t = 1 / 7 * (exp(Na_t / 67.3) - 1)
  f1_t = (1 + 0.12 * exp((-0.1) * vT * FF / (RR * TT)) + 0.04 * sig_t * exp((-vT) * FF / (RR * TT)))^(-1)
  I_NaK_bar_t = FF * J_NaK_bar / ((1 + K_m_K / K_t)^2 * (1 + K_m_Na / Na_i)^3)
  I_NaK_t = 0 * eta_NaK * I_NaK_bar_t * f1_t
Component t_Ca_channel
  values: g_Ca0_t = 0.05 milliS per cm2, E_Ca = 50 millivolt, d_t = 0.00804772
  d_t_infinity = 1 / (1 + exp((-24.6 - vT) / 11.3))
  tau_d_t = 80 * 1 / cosh((-0.031) * (vT + 37.1))
  alpha_d_t = d_t_infinity / tau_d_t
  beta_d_t = (1 - d_t_infinity) / tau_d_t
  d(d_t)/dtime = alpha_d_t * (1 - d_t) - beta_d_t * d_t
  g_Ca_t = g_Ca0_t * vT * 1 / (exp(0.117 * vT) - 1)
  I_Ca_t = 0 * g_Ca_t * d_t^2 * (vT - E_Ca)
Component t_Ca_background
  values: g_bca_t = 0.00025 milliS per cm2
  I_bCa_t = 0 * g_bca_t * (vT - E_Ca)
Component t_Na_Ca_exchanger
  values: k_NaCa = 1e-05 microA per cm2, n_NaCa = 3, d_NaCa = 0, gamma = 0.2, Ca_o = 2 milliM
  I_NaCa_t = 0 * k_NaCa * (exp(gamma * (n_NaCa - 2) * vT * FF / (RR * TT)) * Na_i^n_NaCa * Ca_o - exp((gamma - 1) * (n_NaCa - 2) * vT * FF / (RR * TT)) * Na_e^n_NaCa * Ca_1 / 1000) / ((1 + d_NaCa * (Ca_1 / 1000 * Na_e^n_NaCa + Ca_o * Na_i^n_NaCa)) * (1 + Ca_1 / (1000 * 0.0069)))
Component t_Ca_pump
  values: i_CaP_max = 0.009509 microA per cm2, k_CaP = 0.0002 milliM
  I_pCa_t = 0 * i_CaP_max * Ca_1 / 1000 / (Ca_1 / 1000 + k_CaP)
Component sternrios
  values: O_0 = 1.72471e-06, O_1 = 6.5037e-06, O_2 = 9.19676e-06, O_3 = 5.77999e-06, O_4 = 1.36223e-06, k_L = 0.002 per millisecond, k_Lm = 1000 per millisecond, f = 0.2, alpha1 = 0.2 per millisecond, K = 4.5 millivolt, Vbar = -20 millivolt, C_0 = 0.862357, C_1 = 0.130074, C_2 = 0.00735741, C_3 = 0.00018496, C_4 = 1.74365e-06
  k_C = 0.5 * alpha1 * exp((vT - Vbar) / (8 * K))
  k_Cm = 0.5 * alpha1 * exp((Vbar - vT) / (8 * K))
  d(C_0)/dtime = (-k_L) * C_0 + k_Lm * O_0 + (-4) * k_C * C_0 + k_Cm * C_1
  d(O_0)/dtime = k_L * C_0 + (-k_Lm) * O_0 + (-4) * k_C * O_0 / f + f * k_Cm * O_1
  d(C_1)/dtime = 4 * k_C * C_0 + (-k_Cm) * C_1 + (-k_L) * C_1 / f + f * k_Lm * O_1 + (-3) * k_C * C_1 + 2 * k_Cm * C_2
  d(O_1)/dtime = k_L * C_1 / f + (-k_Lm) * f * O_1 + 4 * k_C * O_0 / f + (-f) * k_Cm * O_1 + (-3) * k_C * O_1 / f + 2 * f * k_Cm * O_2
  d(C_2)/dtime = 3 * k_C * C_1 + (-2) * k_Cm * C_2 + (-k_L) * C_2 / f^2 + f^2 * k_Lm * O_2 + (-2) * k_C * C_2 + 3 * k_Cm * C_3
  d(O_2)/dtime = 3 * k_C * O_1 / f + (-2) * f * k_Cm * O_2 + k_L * C_2 / f^2 + (-k_Lm) * f^2 * O_2 + (-2) * k_C * O_2 / f + 3 * f * k_Cm * O_3
  d(C_3)/dtime = 2 * k_C * C_2 + (-3) * k_Cm * C_3 + (-k_L) * C_3 / f^3 + k_Lm * f^3 * O_3 + (-k_C) * C_3 + 4 * k_Cm * C_4
  d(O_3)/dtime = k_L * C_3 / f^3 + (-k_Lm) * f^3 * O_3 + 2 * k_C * O_2 / f + (-3) * k_Cm * f * O_3 + (-k_C) * O_3 / f + 4 * f * k_Cm * O_4
  d(C_4)/dtime = k_C * C_3 + (-4) * k_Cm * C_4 + (-k_L) * C_4 / f^4 + k_Lm * f^4 * O_4
  d(O_4)/dtime = k_C * O_3 / f + (-4) * f * k_Cm * O_4 + k_L * C_4 / f^4 + (-k_Lm) * f^4 * O_4
Component razumova
  values: nu_SR = 15 micromolar per millisecond micrometre3, K_SR = 1 micromolar, L_e = 2e-05 micrometre3 per millisecond, tau_R = 0.75 micrometre3 per millisecond, tau_SR_R = 0.75 micrometre3 per millisecond, L_x = 1.1 micrometre, R_R = 0.5 micrometre, SR_fract = 0.05, k_T_on = 0.04425 per micromolar per millisecond, k_T_off = 0.115 per millisecond, T_tot = 140 micromolar, k_P_on = 0.0417 per micromolar per millisecond, k_P_off = 0.0005 per millisecond, P_tot = 1500 micromolar, k_Mg_on = 3.3e-05 per micromolar per millisecond, k_Mg_off = 0.003 per millisecond, k_Cs_on = 4e-06 per micromolar per millisecond, k_Cs_off = 0.005 per millisecond, Cs_tot = 31000 micromolar, k_CATP_on = 0.15 per micromolar per millisecond, k_CATP_off = 30 per millisecond, k_MATP_on = 0.0015 per micromolar per millisecond, k_MATP_off = 0.15 per millisecond, tau_ATP = 0.375 micrometre3 per millisecond, tau_Mg = 1.5 micrometre3 per millisecond, k_0_on = 0 per millisecond, k_0_off = 0.15 per millisecond, k_Ca_on = 0.15 per millisecond, k_Ca_off = 0.05 per millisecond, f_o = 1.5 per millisecond, f_p = 15 per millisecond, h_o = 0.24 per millisecond, h_p = 0.18 per millisecond, g_o = 0.12 per millisecond, b_p = 2.867e-05 per millisecond, k_p = 3.62e-06 micrometre3 per millisecond, A_p = 1 per milliM3 per millisecond, B_p = 0.0001 per milliM2 per millisecond, PP = 6 milliM2, Ca_1 = 0.707889 micromolar, Ca_SR1 = 959.05 micromolar, Ca_2 = 0.0626513 micromolar, Ca_SR2 = 960.203 micromolar, Ca_T_2 = 3.2771 micromolar, Ca_P1 = 1266.46 micromolar, Ca_P2 = 486.481 micromolar, Mg_P1 = 212.089 micromolar, Mg_P2 = 920.426 micromolar, Ca_Cs1 = 13458.5 micromolar, Ca_Cs2 = 13467.6 micromolar, Ca_ATP1 = 1.28308 micromolar, Ca_ATP2 = 0.26653 micromolar, Mg_ATP1 = 7198.79 micromolar, Mg_ATP2 = 7198.82 micromolar, ATP1 = 799.925 micromolar, ATP2 = 800.913 micromolar, Mg1 = 898.845 micromolar, Mg2 = 898.838 micromolar, Ca_CaT2 = 0.0414446 micromolar, D_0 = 0.012366 micromolar, D_1 = 0.0164277 micromolar, D_2 = 0.0379529 micromolar, A_1 = 0.00377116 micromolar, A_2 = 0.00301693 micromolar, P = 0.013614 milliM, P_SR = 0.0137421 milliM, P_C_SR = 4.74748e-320 milliM, i2 = 300 micrometre3 per millisecond
  V_o = 0.95 * L_x * pi * R_R^2
  V_1 = 0.01 * V_o
  V_2 = 0.99 * V_o
  V_SR = SR_fract * L_x * pi * R_R^2
  V_SR1 = 0.01 * V_SR
  V_SR2 = 0.99 * V_SR
  T_0 = T_tot + -Ca_T_2 + -Ca_CaT2 + -D_0 + -D_1 + -D_2 + -A_1 + -A_2
  d(Ca_1)/dtime = i2 * (O_0 + O_1 + O_2 + O_3 + O_4) * (Ca_SR1 - Ca_1) / V_1 - nu_SR * Ca_1 / (Ca_1 + K_SR) / V_1 + L_e * (Ca_SR1 - Ca_1) / V_1 + (-tau_R) * (Ca_1 - Ca_2) / V_1 + -(k_P_on * Ca_1 * (P_tot + -Ca_P1 + -Mg_P1) + (-k_P_off) * Ca_P1) + -(k_CATP_on * Ca_1 * ATP1 + (-k_CATP_off) * Ca_ATP1) + (I_Ca_t + I_bCa_t + I_pCa_t + (-2) * I_NaCa_t) / (FF * tsi)
  d(Ca_SR1)/dtime = (-i2) * (O_0 + O_1 + O_2 + O_3 + O_4) * (Ca_SR1 - Ca_1) / V_SR1 + nu_SR * Ca_1 / (Ca_1 + K_SR) / V_SR1 + (-L_e) * (Ca_SR1 - Ca_1) / V_SR1 + (-tau_SR_R) * (Ca_SR1 - Ca_SR2) / V_SR1 + -(k_Cs_on * Ca_SR1 * (Cs_tot - Ca_Cs1) + (-k_Cs_off) * Ca_Cs1)
  d(Ca_2)/dtime = (-nu_SR) * Ca_2 / (Ca_2 + K_SR) / V_2 + L_e * (Ca_SR2 + -Ca_2) / V_2 + tau_R * (Ca_1 - Ca_2) / V_2 + -(k_T_on * Ca_2 * T_0 + (-k_T_off) * Ca_T_2 + k_T_on * Ca_2 * Ca_T_2 + (-k_T_off) * Ca_CaT2 + k_T_on * Ca_2 * D_0 + (-k_T_off) * D_1 + k_T_on * Ca_2 * D_1 + (-k_T_off) * D_2) + -(k_P_on * Ca_2 * (P_tot + -Ca_P2 + -Mg_P2) + (-k_P_off) * Ca_P2) + -(k_CATP_on * Ca_2 * ATP2 + (-k_CATP_off) * Ca_ATP2) + (-f_T) * (I_Ca_t + I_bCa_t + I_pCa_t + (-2) * I_NaCa_t) / (FF * tsi) - (I_Ca + I_bCa + I_pCa + (-2) * I_NaCa) / (FF * tsi2)
  Piecewise_Val_1 = {1 if P_SR * 0.001 / 1 * Ca_SR2 - PP > 0; otherwise 0}
  Piecewise_Val_2 = {1 if PP - P_SR * 0.001 / 1 * Ca_SR2 > 0; otherwise 0}
  d(Ca_SR2)/dtime = nu_SR * Ca_2 / (Ca_2 + K_SR) / V_SR2 + (-L_e) * (Ca_SR2 + -Ca_2) / V_SR2 + tau_SR_R * (Ca_SR1 + -Ca_SR2) / V_SR2 + -(k_Cs_on * Ca_SR2 * (Cs_tot + -Ca_Cs2) + (-k_Cs_off) * Ca_Cs2) - 1000 / 1 * (A_p * (P_SR * 0.001 / 1 * Ca_SR2 - PP) * Piecewise_Val_1 * 0.001 / 1 * P_SR * Ca_SR2 - B_p * P_C_SR * (PP - P_SR * 0.001 / 1 * Ca_SR2) * Piecewise_Val_2)
  d(Ca_T_2)/dtime = k_T_on * Ca_2 * T_0 + (-k_T_off) * Ca_T_2 + (-k_T_on) * Ca_2 * Ca_T_2 + k_T_off * Ca_CaT2 + (-k_0_on) * Ca_T_2 + k_0_off * D_1
  d(Ca_P1)/dtime = k_P_on * Ca_1 * (P_tot + -Ca_P1 + -Mg_P1) + (-k_P_off) * Ca_P1
  d(Ca_P2)/dtime = k_P_on * Ca_2 * (P_tot + -Ca_P2 + -Mg_P2) + (-k_P_off) * Ca_P2
  d(Mg_P1)/dtime = k_Mg_on * (P_tot + -Ca_P1 + -Mg_P1) * Mg1 + (-k_Mg_off) * Mg_P1
  d(Mg_P2)/dtime = k_Mg_on * (P_tot + -Ca_P2 + -Mg_P2) * Mg2 + (-k_Mg_off) * Mg_P2
  d(Ca_Cs1)/dtime = k_Cs_on * Ca_SR1 * (Cs_tot + -Ca_Cs1) + (-k_Cs_off) * Ca_Cs1
  d(Ca_Cs2)/dtime = k_Cs_on * Ca_SR2 * (Cs_tot + -Ca_Cs2) + (-k_Cs_off) * Ca_Cs2
  d(Ca_ATP1)/dtime = k_CATP_on * Ca_1 * ATP1 + (-k_CATP_off) * Ca_ATP1 + (-tau_ATP) * (Ca_ATP1 + -Ca_ATP2) / V_1
  d(Ca_ATP2)/dtime = k_CATP_on * Ca_2 * ATP2 + (-k_CATP_off) * Ca_ATP2 + tau_ATP * (Ca_ATP1 + -Ca_ATP2) / V_2
  d(Mg_ATP1)/dtime = k_MATP_on * Mg1 * ATP1 + (-k_MATP_off) * Mg_ATP1 + (-tau_ATP) * (Mg_ATP1 + -Mg_ATP2) / V_1
  d(Mg_ATP2)/dtime = k_MATP_on * Mg2 * ATP2 + (-k_MATP_off) * Mg_ATP2 + tau_ATP * (Mg_ATP1 + -Mg_ATP2) / V_2
  d(ATP1)/dtime = -(k_CATP_on * Ca_1 * ATP1 + (-k_CATP_off) * Ca_ATP1) + -(k_MATP_on * Mg1 * ATP1 + (-k_MATP_off) * Mg_ATP1) + (-tau_ATP) * (ATP1 + -ATP2) / V_1
  d(ATP2)/dtime = -(k_CATP_on * Ca_2 * ATP2 + (-k_CATP_off) * Ca_ATP2) + -(k_MATP_on * Mg2 * ATP2 + (-k_MATP_off) * Mg_ATP2) + tau_ATP * (ATP1 + -ATP2) / V_2
  d(Mg1)/dtime = -(k_Mg_on * (P_tot + -Ca_P1 + -Mg_P1) * Mg1 + (-k_Mg_off) * Mg_P1) + -(k_MATP_on * Mg1 * ATP1 + (-k_MATP_off) * Mg_ATP1) + (-tau_Mg) * (Mg1 + -Mg2) / V_1
  d(Mg2)/dtime = -(k_Mg_on * (P_tot + -Ca_P2 + -Mg_P2) * Mg2 + (-k_Mg_off) * Mg_P2) + -(k_MATP_on * Mg2 * ATP2 + (-k_MATP_off) * Mg_ATP2) + tau_Mg * (Mg1 + -Mg2) / V_2
  d(Ca_CaT2)/dtime = k_T_on * Ca_2 * Ca_T_2 + (-k_T_off) * Ca_CaT2 + (-k_Ca_on) * Ca_CaT2 + k_Ca_off * D_2
  d(D_0)/dtime = (-k_T_on) * Ca_2 * D_0 + k_T_off * D_1 + k_0_on * T_0 + (-k_0_off) * D_0
  d(D_1)/dtime = k_T_on * Ca_2 * D_0 + (-k_T_off) * D_1 + k_0_on * Ca_T_2 + (-k_0_off) * D_1 + (-k_T_on) * Ca_2 * D_1 + k_T_off * D_2
  d(D_2)/dtime = k_T_on * Ca_2 * D_1 + (-k_T_off) * D_2 + k_Ca_on * Ca_CaT2 + (-k_Ca_off) * D_2 + (-f_o) * D_2 + f_p * A_1 + g_o * A_2
  d(A_1)/dtime = f_o * D_2 + (-f_p) * A_1 + h_p * A_2 + (-h_o) * A_1
  d(A_2)/dtime = (-h_p) * A_2 + h_o * A_1 + (-g_o) * A_2
  d(P)/dtime = 0.001 / 1 * (h_o * A_1 - h_p * A_2) + (-1) * b_p * P + (-1) * k_p * (P - P_SR) / V_2
  d(P_SR)/dtime = k_p * (P - P_SR) / V_SR2 - 1 * (A_p * (P_SR * 0.001 / 1 * Ca_SR2 - PP) * Piecewise_Val_1 * 0.001 / 1 * P_SR * Ca_SR2 - B_p * P_C_SR * (PP - P_SR * 0.001 / 1 * Ca_SR2) * Piecewise_Val_2)
  d(P_C_SR)/dtime = 1 * (A_p * (P_SR * 0.001 / 1 * Ca_SR2 - PP) * Piecewise_Val_1 * 0.001 / 1 * P_SR * Ca_SR2 - B_p * P_C_SR * (PP - P_SR * 0.001 / 1 * Ca_SR2) * Piecewise_Val_2)

This is A mathematical model of fatigue in skeletal muscle force contraction (CellML model).

Publication: PMID 18080210

This cellML model is known to run in OpenCell, JSIM and COR to recreate the published results. The units have been checked in COR and they are consistent in as much as they are known to be equivalent. This particular version of the CellML model represents fast twitch muscle.
Abstract: The ability for muscle to repeatedly generate force is limited by fatigue. The cellular mechanisms behind muscle fatigue are complex and potentially include breakdown at many points along the excitation
The original paper reference is cited below:
A mathematical model of fatigue in skeletal muscle force contraction, Paul R. Shorten, Paul OJournal of Muscle Research and Cell Motility, 28, 293-313. PubMed ID: 18080210